protein phosphatase 1A
KEGG ortholog K04457
Symbol: PPM1A, PP2CA
EC: 3.1.3.16

[Pathways]
- MAPK signaling pathway (map04010)

[Functional classification]
- KEGG Orthology (KO) > Brite Hierarchies > Protein families: metabolism > Protein phosphatases and associated proteins
- Enzymes > 3. Hydrolases > 3.1  Acting on ester bonds > 3.1.3  Phosphoric-monoester hydrolases > 3.1.3.16  protein-serine/threonine phosphatase
- Protein phosphatases and associated proteins > Protein serine/threonine phosphatases > Mg2+- or Mn2+- dependent protein phosphatases (PPMs) > PPM1 phosphatases (PP2C)

[Genes in model organisms]
- Homo sapiens (human): PPM1A
- Mus musculus (house mouse): Ppm1a
- Arabidopsis thaliana (thale cress): TAP38
- Rattus norvegicus (rat): Ppm1a
- Danio rerio (zebrafish): ppm1ab, ppm1aa, ppm1na, ppm1nb

[Cross-references]
- GO: 0004722

[References]
- Lin X et al. PPM1A functions as a Smad phosphatase to terminate TGFbeta signaling. Cell 125:915-28 (2006) doi:10.1016/j.cell.2006.03.044
- Sun W et al. PPM1A and PPM1B act as IKKbeta phosphatases to terminate TNFalpha-induced IKKbeta-NF-kappaB activation. Cell Signal 21:95-102 (2009) doi:10.1016/j.cellsig.2008.09.012
